Autophagy Inhibition in BRAF-Driven Cancers
Autophagy Inhibition in BRAF-Driven Cancers. Mona Foth, et al. Cancers (Basel). 2021 Jul;13(14):3498. PMC8306561, F1

The BRAF→MEK1/2→ERK1/2 signaling pathway and FDA-approved targeted therapy. RAS-GDP to RAS-GTP exchange triggers a BRAF→MEK1/2→ERK1/2 phosphorylation cascade, resulting in metabolic reprograming, cell growth, proliferation, and differentiation. FDA-approved or fast-track-designated inhibitors targeting the MAPK components, as indicated.

Possible Homo sapiens genes, matched automatically to the figure's text: KRAS, HRAS, NRAS, RASA1, RGS6, ARHGEF2, SLC2A4RG, MTG1, MAP2K1, MAPK3, FASTK, FOXD3-AS1
